ADP,ATP carrier protein 1 (AAC1, YMR056C, UniProt P04710); also called ADP/ATP translocase 1, Adenine nucleotide translocator 1, ANT 1

Organism: Saccharomyces cerevisiae S288C
Location: Mitochondrion inner membrane; Multi-pass membrane protein
General function: Involved in transporter activity
Specific function: Catalyzes the exchange of ADP and ATP across the mitochondrial inner membrane

Metabolites
Adenosine triphosphate; hydron; ADP

Gene Ontology
Component: mitochondrial inner membrane; cell part; membrane; organelle membrane; organelle inner membrane
Function: binding; transporter activity
Process: transmembrane transport; establishment of localization; transport

References
PMID 3023860, PMID 9169872, PMID 1651171